Regulated operon: yaaDE
Species: Bacillus subtilis 168
Database: DBTBS 4.1

Genes
Genes Synonyms Direction Genome position Function COG ID
yaaD
+ 19062..19946 COG0214H
yaaE
+ 19968..20558 COG0311H

Operon evidence: Northern blotting
Reference: BSORF
Comments: BSORF shows both a yaaDE transcript and a longer dacA-yaaDE-serS transcript

Promoters

Binding factor Regulation Location Absolute position Binding seq.(cis-element) Experimental evidence
Spo0A Negative ND ND ND Molle V, et al. (2003): GS CH

Terminator

Terminator sequence Absolute position Position from stop codon Free energy [kcal/mol] Downstream of
CGCGAGAGCTCTCGTCCCTTTATGGGGATGAGGGCTCTTTTTATTTTCGATA
     >>>>>>>>>>>>>>    <<<<<<<<<<<<<<
20807..20838
249..280
-27.5
yaaE
